LIN28A
Type: protein
Organism: Homo sapiens
Identifier: Q9H9Z2
Protein name: Protein lin-28 homolog A

Curated causal relations that act on it:
1. SOX17/POU5F1 (complex: POU5F1, SOX17) increases the expression of LIN28A by transcriptional regulation.
  Evidence (PMID 31583686): Both SOX2 and SOX17 are able to partner with OCT4 and, as a consequence, recognize and bind specific binding motifs.6, 7 In human and mouse ESCs, SOX2/OCT4 bind to canonical motifs (CTTTGTCATGCAAAT-like), which are composite SOX (CATTGTC-like) and OCT (ATGCAAAT-like) motifs This way SOX17 and SOX2 regulate a common set of pluripotency and GC-related genes (PRDM14, DPPA4, TDGF1, NANOG, LIN28A, TRIM71, OTX2, PIM2) (Fig. 6). Additionally, in TCam-2 cells SOX17 binds to compressed motifs or SOX motifs (not bound by SOX2 in ECs), thereby regulating the PGC specifiers PRDM1 and TFAP2C, the GC-related genes NANOS3 and BMP7 and the cancer-related genes MYC and IGF1 (Fig. 6). In 2102EP cells, SOX2 further binds canonical elements or SOX motifs (not bound by SOX17 in TCam-2), regulating additional pluripotency genes (GDF3, LEFTY2, SALL4, SOX2 and POU5F1) (Fig. 6).
2. SOX2/POU5F1 (complex: SOX2, POU5F1) increases the expression of LIN28A by transcriptional regulation.
  Evidence (PMID 31583686): Both SOX2 and SOX17 are able to partner with OCT4 and, as a consequence, recognize and bind specific binding motifs.6, 7 In human and mouse ESCs, SOX2/OCT4 bind to canonical motifs (CTTTGTCATGCAAAT-like), which are composite SOX (CATTGTC-like) and OCT (ATGCAAAT-like) motifs This way SOX17 and SOX2 regulate a common set of pluripotency and GC-related genes (PRDM14, DPPA4, TDGF1, NANOG, LIN28A, TRIM71, OTX2, PIM2) (Fig. 6). Additionally, in TCam-2 cells SOX17 binds to compressed motifs or SOX motifs (not bound by SOX2 in ECs), thereby regulating the PGC specifiers PRDM1 and TFAP2C, the GC-related genes NANOS3 and BMP7 and the cancer-related genes MYC and IGF1 (Fig. 6). In 2102EP cells, SOX2 further binds canonical elements or SOX motifs (not bound by SOX17 in TCam-2), regulating additional pluripotency genes (GDF3, LEFTY2, SALL4, SOX2 and POU5F1) (Fig. 6).
3. MAPK1 (Mitogen-activated protein kinase 1) down-regulates the activity of LIN28A by phosphorylation at Ser200 (EEEEEIHsPTLLPEA).
  Evidence (PMID 28179426; Homo sapiens, HeLa cell): Here we show that Lin28a is directly phosphorylated by ERK1/2 kinases at Ser-200.
4. MAPK3 (Mitogen-activated protein kinase 3) down-regulates the activity of LIN28A by phosphorylation at Ser200 (EEEEEIHsPTLLPEA).
  Evidence (PMID 28179426; Homo sapiens, HeLa cell): Here we show that Lin28a is directly phosphorylated by ERK1/2 kinases at Ser-200.